Reaction: 7,8-Dihydrobiopterin (MNXM1092007) + NADPH (MNXM738702) = NADH (MNXM10) + (6R)-L-erythro-5,6,7,8-tetrahydrobiopterin (MNXM1364259)
Not balanced or not checked.
Compounds:
- 7,8-Dihydrobiopterin (MNXM1092007; biggM:78dhptn)
- NADPH (MNXM738702; chebi:57783), C21H26N7O17P3, charge -4, SMILES NC(=O)C1=CN([C@@H]2O[C@H](COP(=O)([O-])OP(=O)([O-])OC[C@H]3O[C@@H](N4C=NC5=C4N=CN=C5N)[C@H](OP(=O)([O-])[O-])[C@@H]3O)[C@@H](O)[C@H]2O)C=CC1
- NADH (MNXM10; chebi:57945), C21H27N7O14P2, charge -2, SMILES NC(=O)C1=CN([C@@H]2O[C@H](COP(=O)([O-])OP(=O)([O-])OC[C@H]3O[C@@H](N4C=NC5=C4N=CN=C5N)[C@H](O)[C@@H]3O)[C@@H](O)[C@H]2O)C=CC1
- (6R)-L-erythro-5,6,7,8-tetrahydrobiopterin (MNXM1364259; chebi:59560), C9H15N5O3, charge 0, SMILES C[C@H](O)[C@H](O)[C@H]1CNC2=C(N1)C(=O)NC(N)=N2

The same reaction in each source database:
- BiGG: Nicotinamide adenine dinucleotide - reduced + Tetrahydrobiopterin = 2 H+ + Nicotinamide adenine dinucleotide phosphate - reduced + 7,8-Dihydrobiopterin

Names: Dihydropteridine reductase (NADPH)

Source identifiers: BiGG DHPTNR2
MetaNetX MNXR155816
